FRMD4A (FERM domain containing 4A)
Signalling relations curated in SPIKE. Organism: Homo sapiens.

Interacts with: IFT54 (Y2H) [PMID 17043677, 17145710]